A drug

[Properties]
- Formula: C43H47N2O6S2. Na
- Exact mass: 774.2773
- Mol weight: 774.97

[Efficacy]
- Diagnostic aid (cardiac output determination, hepatic function determination, contrast media)

Name of this drug: Indocyanine green (JAN/USP)
KEGG drug D01342
Also called: IC-Green (TN)

[Classification]
- Anatomical Therapeutic Chemical (ATC) classification > V VARIOUS > V04 DIAGNOSTIC AGENTS > V04C OTHER DIAGNOSTIC AGENTS > V04CX Other diagnostic agents > V04CX01 Indocyanine green
- Therapeutic category of drugs in Japan > 7  Agents not mainly for therapeutic purpose > 72  Intracorporeal diagnostic agents > 722  Various function testing reagents > 7222  Diagnostic reagents for circulatory function
- Therapeutic category of drugs in Japan > 7  Agents not mainly for therapeutic purpose > 72  Intracorporeal diagnostic agents > 722  Various function testing reagents > 7224  Diagnostic reagents for liver function
- Therapeutic category of drugs in Japan > 7  Agents not mainly for therapeutic purpose > 72  Intracorporeal diagnostic agents > 729  Miscellaneous > 7290  Miscellaneous

[Comment]
- Therapeutic category: 7222 7224 7290
- ATC code: V04CX01
- Product: D01342<JP/US>

[Cross-references]
- CAS: 3599-32-4
- PubChem: 7848405
- LigandBox: D01342
- NIKKAJI: J205.527I
